A pathway in Homo sapiens.

Interactions:
- MTMR2 -> Charcot-Marie-Tooth type 4B syndrome
- PtdIns(4,5)P2 {P1, P4, P5} => Ins(1,4,5)P3 {P1, P5, P4} + DAG (catalysed by Beta isotypes; Gamma isotypes; Epsilon isotype; Delta isotypes; Eta isotypes; Zeta isotype (PLCB2, PLCH1, PLCG1, PLCB1, Phospholipase C, PLCB3, PLCB4, PLCG2, PLCE1, PLCD1, PLCD3, PLCD4, PLCH2, PLCZ1); Rhea 33180)
- PtdIns(4,5)P2 {P1, P4, P5} => PtdIns(5)P {P5, P1} (catalysed by (4-phosphatase, PIP4P1, PIP4P2); Rhea 12282; PMID 16365287, 29056325)
- PtdIns(4,5)P2 {P1, P4, P5} => PtdIns(3,4,5)P3 {P3, P4, P5, P1} (catalysed by (PIK3CG, PI-3 kinase I, PIK3CB, PIK3CA, PIK3CD); Rhea 21293)
- PtdIns(4,5)P2 {P1, P4, P5} => PtdIns(4)P {P4, P1} (catalysed by OCRL; linked disease: Oculocerebrorenal syndrome of Lowe; Rhea 14426)
- PtdIns(5)P {P5, P1} => PtdIns(4,5)P2 {P1, P4, P5} (catalysed by (PIP-4 kinase, PIP4K2A, PIP4K2C, PIP4K2B); Rhea 12281; The addition of a third phosphate to obtain PtdIns(4,5)P2 can be performed by two enzymes, which either add the phosphate at the D4 or D5 position in the inositol ring. This last phosphorylation step is depending on where the second phosphphate is located (D5 or D4 repectively). Rephrased from [PMID: 9367159]: "The type I enzyme PIP-4-kinase phosphorylates PtdIns-4-P at the D-5 position (of the inositol ring).The type II enzyme however ( abundant in some tissues), phosphorylates PtdIns-5-P at the D-4 position, and thus should be considered as a 4-OH kinase, or PIP(4)K."; PMID 9367159)
- PtdIns(5)P {P5, P1} -> PtdIns(3,5)P2 {P1, P5, P3} (dashed line)
- PtdIns(5)P {P5, P1} -> PtdIns {P1} (dashed line)
- PtdIns(3,5)P2 {P1, P5, P3} => PtdIns(5)P {P5, P1} (catalysed by MTMRs (MTMR1, MTMR10, MTMR11, MTMR12, MTMR2, MTMR3, MTMR4, MTMR6, MTMR7, MTMR8, MTMR9, SBF2, SBF1), MTM1)
- PtdIns(3,5)P2 {P1, P5, P3} -> PtdIns(3)P {P3, P1} (dashed line)
- PtdIns(3)P {P3, P1} => PtdIns(3,5)P2 {P1, P5, P3} (catalysed by PIKfyve; linked disease: Francois-Neetens fleck corneal dystrophy; Rhea 13610)
- PtdIns(3)P {P3, P1} + H₂O => PtdIns {P1} + Phosphate (catalysed by MTM1, SACM1L, MTMRs (MTMR1, MTMR10, MTMR11, MTMR12, MTMR2, MTMR3, MTMR4, MTMR6, MTMR7, MTMR8, MTMR9, SBF2, SBF1); linked disease: Myotubular myopathy; Rhea 12317)
- PtdIns(3)P {P3, P1} => PtdIns(3,4)P2 {P4, P1, P3} (catalysed by (PIP-4 kinase, PIP4K2A, PIP4K2C, PIP4K2B); Rhea 17195)
- PtdIns {P1} -> PtdIns(5)P {P5, P1} (dashed line)
- PtdIns {P1} => PtdIns(4)P {P4, P1} (catalysed by (4-phosphatase, PIP4P1, PIP4P2); Rhea 55654)
- PtdIns {P1} + ATP => PtdIns(3)P {P3, P1} + (ADP, H⁺) (catalysed by PIK3C3; Rhea 12710)
- PtdIns {P1} + Phosphate => PtdIns(3)P {P3, P1} + H₂O (catalysed by (PIK3CG, PI-3 kinase I, PIK3CB, PIK3CA, PIK3CD), (PI3K-C2α (PIK3C2A), PI-3 kinase II, PI3K-C2β (PIK3C2B), PI3K-C2γ (PIK3C2G)); Rhea 12318)
- PtdIns(4)P {P4, P1} => PtdIns(4,5)P2 {P1, P4, P5} (catalysed by (PIP-5 kinase alpha (PIP5K1A), PIP-5 kinase gamma (PIP5K1C), PIP-5 kinase beta (PIP5K1B)); Rhea 14427)
- PtdIns(4)P {P4, P1} => PtdIns {P1} (catalysed by (PIP-4 kinase, PIP4K2A, PIP4K2C, PIP4K2B); Rhea 55653)
- PtdIns(4)P {P4, P1} => PtdIns(3,4)P2 {P4, P1, P3} (catalysed by (PIK3CG, PI-3 kinase I, PIK3CB, PIK3CA, PIK3CD); Rhea 18375)
- PtdIns(3,4)P2 {P4, P1, P3} => PtdIns(3,4,5)P3 {P3, P4, P5, P1} (catalysed by (PIP-5 kinase alpha (PIP5K1A), PIP-5 kinase gamma (PIP5K1C), PIP-5 kinase beta (PIP5K1B)); Rhea 25530)
- PtdIns(3,4)P2 {P4, P1, P3} => PtdIns(4)P {P4, P1} (catalysed by PTEN; Rhea 18374; "PTEN protein acts as a phosphatase to dephosphorylate phosphatidylinositol (3,4,5)-trisphosphate (PtdIns (3,4,5)P3 or PIP3)." [https://en.wikipedia.org/wiki/PTEN_(gene)])
- PtdIns(3,4)P2 {P4, P1, P3} => PtdIns(3)P {P3, P1} (catalysed by (4-phosphatase, PIP4P1, PIP4P2); Rhea 17194)
- PtdIns(3,4,5)P3 {P3, P4, P5, P1} => PtdIns(4,5)P2 {P1, P4, P5} (catalysed by PTEN; Rhea 21294)
- PtdIns(3,4,5)P3 {P3, P4, P5, P1} => PtdIns(3,4)P2 {P4, P1, P3} (catalysed by SHIP (1) (INPP5D); Rhea 25529)

Genes and proteins (49): PIP5K1A, PTEN, SACM1L, PLCB2, MTMR1, PIKFYVE, PLCH1, PIK3C2A, PLCG1, MTM1, OCRL, PLCB1, PIK3CG, PIP4P1, INPP5D, PIP5K1C, PIP4K2A, PIP4K2C, PIP4K2B, PIP4P2, PIP5K1B, PIK3CB, PIK3CA, PIK3CD, PLCB3, PLCB4, PLCG2, PLCE1, PLCD1, PLCD3, PLCD4, PLCH2, PLCZ1, MTMR10, MTMR11, MTMR12, MTMR2, MTMR3, MTMR4, MTMR6, MTMR7, MTMR8, MTMR9, SBF2, SBF1, PIK3C2B, PIK3C2G, PIK3C3, PIK3R4

Metabolites: PtdIns(5)P, DAG, ATP, H₂O, Phosphate, PtdIns(4,5)P2, PtdIns(3,5)P2, PtdIns, PtdIns(3)P, PtdIns(3,4)P2, PtdIns(4)P, PtdIns(3,4,5)P3, Ins(1,4,5)P3, ADP, H⁺

This is the pathway: Phosphoinositides metabolism
Homo sapiens pathway, WikiPathways WP4971
Classified as: Charcot-Marie-Tooth disease type 4B1; Fleck corneal dystrophy; phosphatidylinositol metabolic pathway; centronuclear myopathy; oculocerebrorenal syndrome

Phosphatidylinositols are a family of lipids under the phosphatidylglyceride class. This pathway specifies several metabolic conversions between PIP, PIP2, PIP3 and other metabolites. Phosphorylation sites on the individual metabolites are drawn as states, with the location added as a number.

The main interactions within this pathway are based on Figure 1 of Rusten et al., annotated with biochemical interaction database Rhea, and diseases (depicted in pink) with corresponding OMIM-identifiers. Dashed lines depict proposed interactions which have not been characterized (yet).

Notes on components:
- PtdIns(5)P {P5, P1}: aka phosphatidylinositol 5-phosphate
- PtdIns(5)P {P5, P1}: phosphorylated on position 1 and 5; position 1 connected to DAG.
- PtdIns(5)P {P5, P1}: Localization: Nucleus
- PtdIns(5)P {P5, P1}: Function: Apoptosis
- DAG: Diacylglycerol
- 4-phosphatase: From [https://www.qmul.ac.uk/sbcs/iubmb/enzyme/EC3/1/3/78.html and https://enzyme.expasy.org/EC/3.1.3.78] :"Two pathways exist in mammalian cells to degrade 1-phosphatidyl-1D-myo-inositol 4,5-bisphosphate [PtdIns(4,5)P2] [2]. One is catalysed by this enzyme... The enzyme from human is specific for PtdIns(4,5)P2 as substrate, as it cannot use PtdIns(3,4,5)P3, PtdIns(3,4)P2, PtdIns(3,5)P2, PtdIns5P, PtdIns4P or PtdIns3P [2].In humans, the enzyme is localized to late endosomal/lysosomal membranes [2]." [2]: [PMID: 16365287]
- SACM1L: Annotation based on Uniprot " Can also catalyze the hydrolysis of phosphatidylinositol 3-phosphate (PtdIns3P)" and EC.3.1.3.64
- PIP-4 kinase: According to Rhea, this is the EC class.
- MTM1: aka Myotubularin; gene name given in Fig. 1 of [PMID:16554828].
- PtdIns(4,5)P2 {P1, P4, P5}: phosphatidylinositol 4,5-bisphosphate
- PtdIns(4,5)P2 {P1, P4, P5}: Localization: Plasma membrane, Nucleus
- PtdIns(4,5)P2 {P1, P4, P5}: Function: Endocytosis, cytoskeletal dynamics
- SHIP (1) (INPP5D): EC:3.1.3.86. Annotated based on caption of Fig. 1 [PMID:16554828] and "Src homology 2 (SH2) domain containing inositol polyphosphate 5-phosphatase 1 (SHIP1)" [https://en.wikipedia.org/wiki/INPP5D]
- PIP-5 kinase gamma (PIP5K1C): "PIP5Kγ, has three splicing variance; PIP5Kγ635, PIP5γ661, and PIP5Kγ687, making it one of the key regulators for producing PI(4,5)P2" [https://en.wikipedia.org/wiki/Phosphatidylinositol-4-phosphate_5-_kinases_(PIP5K)_in_neuronal_development]
- PtdIns(3,5)P2 {P1, P5, P3}: phosphorylated on position 1, 3 and 5; position 1 connected to DAG.
- PtdIns(3,5)P2 {P1, P5, P3}: Localization: Endosomes
- PtdIns(3,5)P2 {P1, P5, P3}: Function: Osmotic stress responses, signaling, vacuole homeostasis
- PtdIns {P1}: phosphorylated on position 1; position 1 connected to DAG.
- PtdIns(3)P {P3, P1}: phosphorylated on position 1 and 3; position 1 connected to DAG.
- PtdIns(3)P {P3, P1}: Localization: Endosomes
- PtdIns(3)P {P3, P1}: Function: Endocytic membrane traffic, autophagy, phagosome maturation
- PtdIns(3,4)P2 {P4, P1, P3}: phosphorylated on position 1, 3 and 4; position 1 connected to DAG.
- PtdIns(3,4)P2 {P4, P1, P3}: Localization: Plasma membrane
- PtdIns(3,4)P2 {P4, P1, P3}: Function: Signaling, phagocyte oxidase, cytoskeletal dynamics
- PtdIns(4)P {P4, P1}: phosphorylated on position 1 and 4; position 1 connected to DAG.
- PtdIns(4)P {P4, P1}: Localization: Golgi
- PtdIns(4)P {P4, P1}: Function: Golgi-to-PM traffic
- PtdIns(3,4,5)P3 {P3, P4, P5, P1}: phosphorylated on position 1, 3, 4 and 5; position 1 connected to DAG.
- PtdIns(3,4,5)P3 {P3, P4, P5, P1}: Localization: Plasma membrane
- PtdIns(3,4,5)P3 {P3, P4, P5, P1}: Function: Signaling, cytoskeletal dynamics
- Ins(1,4,5)P3 {P1, P5, P4}: phosphorylated on position 1,4 and 5.
- SBF2: aka Myotubularin-related protein 13
- SBF1: aka Myotubularin-related protein 5
- PI-3 kinase II: See also https://en.wikipedia.org/wiki/Class_II_PI_3-kinases
Literature for components:
- 4-phosphatase: PMID 16365287
- PTEN: PMID 29056325
- SHIP (1) (INPP5D): PMID 10716940
- PIK3R4: PMID 18215151
References:
- Bolino A et al. (2000) Charcot-Marie-Tooth type 4B is caused by mutations in the gene encoding myotubularin-related protein-2. Nat Genet. PMID 10802647
- Li S et al. (2005) Mutations in PIP5K3 are associated with François-Neetens mouchetée fleck corneal dystrophy. Am J Hum Genet. PMID 15902656
- Rohrschneider LR et al. (2000) Structure, function, and biology of SHIP proteins. Genes Dev. PMID 10716940
- Ungewickell A et al. . PMID 16365287
- Poli A et al. (2019) Phosphatidylinositol 5 Phosphate (PI5P): From Behind the Scenes to the Front (Nuclear) Stage. Int J Mol Sci. PMID 31035587
- Laporte J et al. (1996) A gene mutated in X-linked myotubular myopathy definesa new putative tyrosine phosphatase family conserved in yeast. Nat Genet. PMID 8640223
- Rameh LE et al. (1997) A new pathway for synthesis of phosphatidylinositol-4,5-bisphosphate. Nature. PMID 9367159
- Rusten TE et al. (2006) Analyzing phosphoinositides and their interacting proteins. Nat Methods. PMID 16554828
- Malek M et al. (2017) PTEN Regulates PI(3,4)P2Signaling Downstream of Class I PI3K. Mol Cell. PMID 29056325
- Backer JM (2008) The regulation and function of Class III PI3Ks:novel roles for Vps34. Biochem J. PMID 18215151